Type: protein
Organism: Homo sapiens

Curated causal relations that act on it:
- (S,S)-asenapine (chemical) up-regulates the activity of [this protein] by chemical activation.
  Evidence (PMID 8935801; Rattus norvegicus): Risperidone and its active metabolite 9-OH-risperidone were compared to reference antipsychotic drugs (haloperidol, pipamperone, fluspirilene, clozapine, zotepine) and compounds under development (olanzapine, seroquel, sertindole, ORG-5222, ziprasidone) for in vitro binding to neurotransmitter receptors in brain tissue and on membranes of recombinant cells expressing cloned human receptors and for in vivo occupancy of neurotransmitter receptors in rat and guinea-pig brain following acute treatment (2 h., s.c.). The binding affinities of the compounds for various neurotransmitter receptors were measured using membrane preparations of animal brain regions and of recombinant cells expressing cloned, mostly human receptors. Receptors, tissues and cells are indicated in Table I; results are shown in Table 4A-B.
- clozapine (chemical) up-regulates the activity of [this protein] by chemical activation.
  Evidence (PMID 8935801; Rattus norvegicus, C6 glioma cell): Risperidone and its active metabolite 9-OH-risperidone were compared to reference antipsychotic drugs (haloperidol, pipamperone, fluspirilene, clozapine, zotepine) and compounds under development (olanzapine, seroquel, sertindole, ORG-5222, ziprasidone) for in vitro binding to neurotransmitter receptors in brain tissue and on membranes of recombinant cells expressing cloned human receptors and for in vivo occupancy of neurotransmitter receptors in rat and guinea-pig brain following acute treatment (2 h., s.c.). The binding affinities of the compounds for various neurotransmitter receptors were measured using membrane preparations of animal brain regions and of recombinant cells expressing cloned, mostly human receptors. Receptors, tissues and cells are indicated in Table I; results are shown in Table 4A-B.
- eletriptan (chemical) up-regulates the activity of [this protein] by chemical activation.
  Evidence (PMID 10193663; Homo sapiens, HeLa cell): This study has demonstrated that the 5-HT receptor binding profile of eletriptan is qualitatively similar to the binding profile of sumatriptan, zolmitriptan, naratriptan and rizatriptan. As expected these compounds demonstrated high affinity for the human 5-HT1B and 5-HT1D receptors which is consistent with their known vasoconstrictor properties in isolated vascular tissues
- frovatriptan (chemical) up-regulates the activity of [this protein] by chemical activation.
  Evidence (PMID 9986723; in vitro): As far as the selectivity against the 5-HT1A receptor, compound 10 shows similar selectivity as VML-251 (4) but has slightly lower selectivity as compared to sumatriptan (1), naratriptan (2), and rizatriptan (3). Although none of the 5-HT1D receptor agonists in the current study demonstrate as good selectivity versus the 5-HT1B receptor, the N-methyl-5-tert-butyltryptamine (10) remains the most selective (4-fold).
- naratriptan (chemical) up-regulates the activity of [this protein] by chemical activation.
  Evidence (PMID 10193663; Homo sapiens, HeLa cell): This study has demonstrated that the 5-HT receptor binding profile of eletriptan is qualitatively similar to the binding profile of sumatriptan, zolmitriptan, naratriptan and rizatriptan. As expected these compounds demonstrated high affinity for the human 5-HT1B and 5-HT1D receptors which is consistent with their known vasoconstrictor properties in isolated vascular tissues
- olanzapine (chemical) up-regulates the activity of [this protein] by chemical activation.
  Evidence (PMID 8935801; Rattus norvegicus, C6 glioma cell): Risperidone and its active metabolite 9-OH-risperidone were compared to reference antipsychotic drugs (haloperidol, pipamperone, fluspirilene, clozapine, zotepine) and compounds under development (olanzapine, seroquel, sertindole, ORG-5222, ziprasidone) for in vitro binding to neurotransmitter receptors in brain tissue and on membranes of recombinant cells expressing cloned human receptors and for in vivo occupancy of neurotransmitter receptors in rat and guinea-pig brain following acute treatment (2 h., s.c.). The binding affinities of the compounds for various neurotransmitter receptors were measured using membrane preparations of animal brain regions and of recombinant cells expressing cloned, mostly human receptors. Receptors, tissues and cells are indicated in Table I; results are shown in Table 4A-B.
- oxymetazoline (chemical) up-regulates the activity of [this protein] by chemical activation.
  Evidence (PMID 9632357; Bos taurus, brain): Benzylimidazolines may represent a class of 5-HT1D ligands that has yet to be exploited. On the basis of a previous report that the 2-(substituted-benzyl)imidazoline alpha-adrenergic agonist oxymetazoline (8) binds with high affinity at calf brain 5-HT1D receptors, we explored the structure-affinity relationships of a series of related derivatives.
- quetiapine (chemical) up-regulates the activity of [this protein] by chemical activation.
  Evidence (PMID 8935801; Rattus norvegicus, C6 glioma cell): Risperidone and its active metabolite 9-OH-risperidone were compared to reference antipsychotic drugs (haloperidol, pipamperone, fluspirilene, clozapine, zotepine) and compounds under development (olanzapine, seroquel, sertindole, ORG-5222, ziprasidone) for in vitro binding to neurotransmitter receptors in brain tissue and on membranes of recombinant cells expressing cloned human receptors and for in vivo occupancy of neurotransmitter receptors in rat and guinea-pig brain following acute treatment (2 h., s.c.). The binding affinities of the compounds for various neurotransmitter receptors were measured using membrane preparations of animal brain regions and of recombinant cells expressing cloned, mostly human receptors. Receptors, tissues and cells are indicated in Table I; results are shown in Table 4A-B.
- rizatriptan (chemical) up-regulates the activity of [this protein] by chemical activation.
  Evidence (PMID 10193663; Homo sapiens): This study has demonstrated that the 5-HT receptor binding profile of eletriptan is qualitatively similar to the binding profile of sumatriptan, zolmitriptan, naratriptan and rizatriptan. As expected these compounds demonstrated high affinity for the human 5-HT1B and 5-HT1D receptors which is consistent with their known vasoconstrictor properties in isolated vascular tissues
- serotonin (small molecule) up-regulates the activity of [this protein] by chemical activation.
  Evidence (PMID 25601315; Homo sapiens, neuron): Serotonin or 5-hydroxytryptamine (5-HT) remains one of the most widely studied chemical messengers. Serotonin produces a myriad of physiological effects in humans, mediated through 14 distinct receptor subtypes, of which 13 are G protein coupled receptors (GPCRs), and one ligand-gated cation channel
- serotonin(1+) (small molecule) up-regulates the activity of [this protein] by chemical activation.
  Evidence (PMID 31160049; Homo sapiens, HEK-293A cell; Ligand-GPCR dataset): Here we systematically quantified ligand-induced interactions between 148 GPCRs and all 11 unique G alpha subunit C-termini. For each receptor, we probed chimeric G alpha subunit activation via a transforming growth factor-alpha (TGF alpha) shedding response in HEK293 cells lacking endogenous Gq/11- and G12/13- signaling.   We defined positive coupling if any member of the subfamily scored LogRAi ≥ -1 and negative coupling if all of the members scored LogRAi < -1 (Figure 3A-B). ROC analysis gives AUC = 0.78 (Figure S4A) when considering high-confidence known coupling data and suggested a threshold of LogRAi ≥ -1.0 for defining true couplings.   The score associated to this interaction has a LogRAi ≥ -1.0.
- sumatriptan (chemical) up-regulates the activity of [this protein] by chemical activation.
  Evidence (PMID 10193663; Homo sapiens, HeLa cell): This study has demonstrated that the 5-HT receptor binding profile of eletriptan is qualitatively similar to the binding profile of sumatriptan, zolmitriptan, naratriptan and rizatriptan. As expected these compounds demonstrated high affinity for the human 5-HT1B and 5-HT1D receptors which is consistent with their known vasoconstrictor properties in isolated vascular tissues
- ziprasidone (chemical) up-regulates the activity of [this protein] by chemical activation.
  Evidence (PMID 8935801; Rattus norvegicus): Risperidone and its active metabolite 9-OH-risperidone were compared to reference antipsychotic drugs (haloperidol, pipamperone, fluspirilene, clozapine, zotepine) and compounds under development (olanzapine, seroquel, sertindole, ORG-5222, ziprasidone) for in vitro binding to neurotransmitter receptors in brain tissue and on membranes of recombinant cells expressing cloned human receptors and for in vivo occupancy of neurotransmitter receptors in rat and guinea-pig brain following acute treatment (2 h., s.c.). The binding affinities of the compounds for various neurotransmitter receptors were measured using membrane preparations of animal brain regions and of recombinant cells expressing cloned, mostly human receptors. Receptors, tissues and cells are indicated in Table I; results are shown in Table 4A-B.
- zolmitriptan (chemical) up-regulates the activity of [this protein] by chemical activation.
  Evidence (PMID 10193663; Homo sapiens): This study has demonstrated that the 5-HT receptor binding profile of eletriptan is qualitatively similar to the binding profile of sumatriptan, zolmitriptan, naratriptan and rizatriptan. As expected these compounds demonstrated high affinity for the human 5-HT1B and 5-HT1D receptors which is consistent with their known vasoconstrictor properties in isolated vascular tissues
- 192927-92-7 (chemical) down-regulates [this protein] by chemical inhibition.
  Evidence (Other; Homo sapiens; Selleck)
- 3-[4-(3-chlorophenyl)piperazin-1-yl]-1,1-diphenylpropan-2-ol hydrochloride (chemical) down-regulates [this protein] by chemical inhibition.
  Evidence (Other; Homo sapiens; Selleck)
- 8-[4,4-bis(4-fluorophenyl)butyl]-1-phenyl-1,3,8-triazaspiro[4.5]decan-4-one (chemical) down-regulates the activity of [this protein] by chemical inhibition.
  Evidence (PMID 8935801; Rattus norvegicus, C6 glioma cell): Risperidone and its active metabolite 9-OH-risperidone were compared to reference antipsychotic drugs (haloperidol, pipamperone, fluspirilene, clozapine, zotepine) and compounds under development (olanzapine, seroquel, sertindole, ORG-5222, ziprasidone) for in vitro binding to neurotransmitter receptors in brain tissue and on membranes of recombinant cells expressing cloned human receptors and for in vivo occupancy of neurotransmitter receptors in rat and guinea-pig brain following acute treatment (2 h., s.c.). The binding affinities of the compounds for various neurotransmitter receptors were measured using membrane preparations of animal brain regions and of recombinant cells expressing cloned, mostly human receptors. Receptors, tissues and cells are indicated in Table I; results are shown in Table 4A-B.
- haloperidol (chemical) down-regulates the activity of [this protein] by chemical inhibition.
  Evidence (PMID 8935801; Rattus norvegicus): Risperidone and its active metabolite 9-OH-risperidone were compared to reference antipsychotic drugs (haloperidol, pipamperone, fluspirilene, clozapine, zotepine) and compounds under development (olanzapine, seroquel, sertindole, ORG-5222, ziprasidone) for in vitro binding to neurotransmitter receptors in brain tissue and on membranes of recombinant cells expressing cloned human receptors and for in vivo occupancy of neurotransmitter receptors in rat and guinea-pig brain following acute treatment (2 h., s.c.). The binding affinities of the compounds for various neurotransmitter receptors were measured using membrane preparations of animal brain regions and of recombinant cells expressing cloned, mostly human receptors. Receptors, tissues and cells are indicated in Table I; results are shown in Table 4A-B.
- paliperidone (chemical) down-regulates the activity of [this protein] by chemical inhibition.
  Evidence (PMID 8935801; Rattus norvegicus, C6 glioma cell): Risperidone and its active metabolite 9-OH-risperidone were compared to reference antipsychotic drugs (haloperidol, pipamperone, fluspirilene, clozapine, zotepine) and compounds under development (olanzapine, seroquel, sertindole, ORG-5222, ziprasidone) for in vitro binding to neurotransmitter receptors in brain tissue and on membranes of recombinant cells expressing cloned human receptors and for in vivo occupancy of neurotransmitter receptors in rat and guinea-pig brain following acute treatment (2 h., s.c.). The binding affinities of the compounds for various neurotransmitter receptors were measured using membrane preparations of animal brain regions and of recombinant cells expressing cloned, mostly human receptors. Receptors, tissues and cells are indicated in Table I; results are shown in Table 4A-B.
- pipamperone (chemical) down-regulates the activity of [this protein] by chemical inhibition.
  Evidence (PMID 8935801; Rattus norvegicus, C6 glioma cell): Risperidone and its active metabolite 9-OH-risperidone were compared to reference antipsychotic drugs (haloperidol, pipamperone, fluspirilene, clozapine, zotepine) and compounds under development (olanzapine, seroquel, sertindole, ORG-5222, ziprasidone) for in vitro binding to neurotransmitter receptors in brain tissue and on membranes of recombinant cells expressing cloned human receptors and for in vivo occupancy of neurotransmitter receptors in rat and guinea-pig brain following acute treatment (2 h., s.c.). The binding affinities of the compounds for various neurotransmitter receptors were measured using membrane preparations of animal brain regions and of recombinant cells expressing cloned, mostly human receptors. Receptors, tissues and cells are indicated in Table I; results are shown in Table 4A-B.
- risperidone (chemical) down-regulates the activity of [this protein] by chemical inhibition.
  Evidence (PMID 8935801; Rattus norvegicus, C6 glioma cell): Risperidone and its active metabolite 9-OH-risperidone were compared to reference antipsychotic drugs (haloperidol, pipamperone, fluspirilene, clozapine, zotepine) and compounds under development (olanzapine, seroquel, sertindole, ORG-5222, ziprasidone) for in vitro binding to neurotransmitter receptors in brain tissue and on membranes of recombinant cells expressing cloned human receptors and for in vivo occupancy of neurotransmitter receptors in rat and guinea-pig brain following acute treatment (2 h., s.c.). The binding affinities of the compounds for various neurotransmitter receptors were measured using membrane preparations of animal brain regions and of recombinant cells expressing cloned, mostly human receptors. Receptors, tissues and cells are indicated in Table I; results are shown in Table 4A-B.
- sertindole (chemical) down-regulates the activity of [this protein] by chemical inhibition.
  Evidence (PMID 8935801; Rattus norvegicus, C6 glioma cell): Risperidone and its active metabolite 9-OH-risperidone were compared to reference antipsychotic drugs (haloperidol, pipamperone, fluspirilene, clozapine, zotepine) and compounds under development (olanzapine, seroquel, sertindole, ORG-5222, ziprasidone) for in vitro binding to neurotransmitter receptors in brain tissue and on membranes of recombinant cells expressing cloned human receptors and for in vivo occupancy of neurotransmitter receptors in rat and guinea-pig brain following acute treatment (2 h., s.c.). The binding affinities of the compounds for various neurotransmitter receptors were measured using membrane preparations of animal brain regions and of recombinant cells expressing cloned, mostly human receptors. Receptors, tissues and cells are indicated in Table I; results are shown in Table 4A-B.
- zotepine (chemical) down-regulates the activity of [this protein] by chemical inhibition.
  Evidence (PMID 8935801; Rattus norvegicus, C6 glioma cell): Risperidone and its active metabolite 9-OH-risperidone were compared to reference antipsychotic drugs (haloperidol, pipamperone, fluspirilene, clozapine, zotepine) and compounds under development (olanzapine, seroquel, sertindole, ORG-5222, ziprasidone) for in vitro binding to neurotransmitter receptors in brain tissue and on membranes of recombinant cells expressing cloned human receptors and for in vivo occupancy of neurotransmitter receptors in rat and guinea-pig brain following acute treatment (2 h., s.c.). The binding affinities of the compounds for various neurotransmitter receptors were measured using membrane preparations of animal brain regions and of recombinant cells expressing cloned, mostly human receptors. Receptors, tissues and cells are indicated in Table I; results are shown in Table 4A-B.

Regulated entity: HTR1D
Identifier: P28221
Protein name: 5-hydroxytryptamine receptor 1D